Network diagram of starch and sucrose metabolism and glycolysis/gluconeogenesis pathway
Physiological and Transcriptomic Mechanisms Underlying Vitamin C-Mediated Cold Stress Tolerance in Grafted Cucumber. Panpan Yu, et al. Plants (Basel). 2025 Aug;14(15). PMC12349555, F9

Network diagram of starch and sucrose metabolism and glycolysis/gluconeogenesis pathway. ALOD: fructose-bisphosphate aldolase; SUS: sucrose synthase; PFP: diphosphate-dependent phosphofructokinase; and PGAM: 2,3-bisphosphoglycerate-dependent phosphoglycerate mutase

Candidate Homo sapiens genes, from OCR of the figure and alias matching: APOE, NBPF1, CD2, PECAM1, PGAM1, PGAM2, CAV3, PAEP, PREP, PTPN22, PRF1, UGP2
